GRIM1 GPCR signaling in Purkinje cells (Human).
GO-CAM causal activity model. Organism: Homo sapiens.
Gene products: GNAQ, GRM1, PLCB3, PRKCG

Steps, upstream to downstream:
1. G protein-coupled receptor activity involved in regulation of postsynaptic membrane potential, enabled by GRM1 [direct assay: PMID 27276689]
   input: GNAQ [PMID 27276689]
   occurs in: postsynaptic density membrane (part of Purkinje cell) [GO_REF:0000033]
   part of: phospholipase C-activating G protein-coupled receptor signaling pathway (part of synaptic signaling via neuropeptide) [PMID 27276689]
   small-molecule activator (+): L-glutamate(1-) (located in synaptic cleft)
   directly positively regulates (+) step 2 (GNAQ G protein activity) [direct assay: PMID 27276689]

2. G protein activity, enabled by GNAQ [direct assay: PMID 37991948]
   occurs in: postsynaptic cytosol (part of Purkinje cell) [PMID 27276689]
   part of: phospholipase C-activating G protein-coupled receptor signaling pathway (part of synaptic signaling via neuropeptide) [PMID 37991948]
   directly positively regulates (+) step 3 (PLCB3 phosphatidylinositol-4,5-bisphosphate phospholipase C activity) [direct assay: PMID 37991948]

3. phosphatidylinositol-4,5-bisphosphate phospholipase C activity, enabled by PLCB3 [direct assay: PMID 9188725]
   occurs in: postsynaptic cytosol (part of Purkinje cell) [PMID 27276689]
   output: 1D-myo-inositol 1,4,5-trisphosphate(6-) [PMID 9188725]; 1,2-diacyl-sn-glycerol [PMID 9188725]
   part of: phospholipase C-activating G protein-coupled receptor signaling pathway (part of synaptic signaling via neuropeptide) [PMID 20966218]

4. calcium,diacylglycerol-dependent serine/threonine kinase activity, enabled by PRKCG [direct assay: PMID 23115168]
   occurs in: postsynaptic cytosol (part of Purkinje cell) [PMID 23115168]
   part of: phospholipase C-activating G protein-coupled receptor signaling pathway [PMID 23115168]
   small-molecule activator (+): 1D-myo-inositol 1,4,5-trisphosphate(6-); 1,2-diacyl-sn-glycerol
Other statements:
- synaptic cleft